MNXR95951: Arginine transport, mitochondria

Reaction: L-arginine (MNXM739527) [side 1] = L-arginine (MNXM739527) [side 2]
Mass and charge balanced. Transport between compartments.

The same reaction in each source database:
- BiGG ARG_Ltm (Arginine transport, mitochondria): L-Arginine [mitochondrion] = L-Arginine [cytosol]
- BiGG ARGt5r (ARGtiDF): L-Arginine [cytosol] = L-Arginine [extracellular]
- BiGG ARGtex (L-arginine transport via diffusion (extracellular to periplasm)): L-Arginine [periplasm] = L-Arginine [extracellular]
- BiGG ARGtg (Arginine transport): L-Arginine [peroxisome] = L-Arginine [cytosol]
- BiGG EX_arg__L_e (L-Arginine exchange): L-Arginine [model boundary] = L-Arginine [extracellular]
- BiGG SK_arg__L_c (Sink arg L): L-Arginine [model boundary] = L-Arginine [cytosol]
- MetaCyc RXN66-448: L-arginine [outside] <=> L-arginine [inside]
- Rhea 32143: L-arginine(in) = L-arginine(out)
- SABIO-RK 7983: L-Arginine [inside] <=> L-Arginine [outside]
- ModelSEED rxn08155 (L-arginine transport via diffusion (extracellular to periplasm); ARGtex; EX_arg_L_e; L-arginine transport via diffusion; RXN66-448.ce; transport of l-arginine (secondary antiport)): L-Arginine [inside] = L-Arginine [outside]
- ModelSEED rxn10840 (RXN66-448.ce; EX_arg_L_e; L-arginine transport via diffusion; transport of l-arginine (secondary antiport)): L-Arginine [outside] = L-Arginine [inside]
- ModelSEED rxn33718 (EX_arg_L_e; L-arginine transport via diffusion; RXN66-448.ce; TR_met137_c_m; transport of l-arginine (secondary antiport)): L-Arginine [inside] = L-Arginine [outside]
- VMH ARG_Ltex: L-arginine [extracellular] => L-arginine [periplasm]
- VMH ARGtD: L-arginine [extracellular] => L-arginine [cytosol]
- VMH r1059: L-arginine [lysosome] => L-arginine [cytosol]
